Pathway: S-adenosylmethioninamine biosynthesis
Organism: Saccharolobus islandicus (strain M.14.25 / Kamchatka #1) (Sulfolobus islandicus)

Class: Amine and polyamine biosynthesis

Sub-pathway: S-adenosylmethioninamine from S-adenosyl-L-methionine
Step 1 of 1: S-adenosylmethionine decarboxylase proenzyme, gene speH (M1425_1546), UniProt C3MW73, EC 4.1.1.50
  S-adenosyl-L-methionine + H(+) = S-adenosyl 3-(methylsulfanyl)propylamine + CO2 [RHEA:15981]
  Cofactors: pyruvate
  Function: Catalyzes the decarboxylation of S-adenosylmethionine to S-adenosylmethioninamine (dcAdoMet), the propylamine donor required for the synthesis of the polyamines spermine and spermidine from the diamine putrescine.
  Evidence for the pathway: by sequence model
